A KEGG ortholog group

## Functional classification
* KEGG Orthology (KO) > Brite Hierarchies > Protein families: genetic information processing > Transcription factors
* Transcription factors > Eukaryotic type > Zinc finger > Cys6 metabolic regulators in fungi

This ortholog is heme activator protein 1.
KEGG ortholog K09247
Symbol: CYP1, HAP1

## Genes in model organisms
* Saccharomyces cerevisiae (budding yeast): HAP1

## References
* Keng T. HAP1 and ROX1 form a regulatory pathway in the repression of HEM13 transcription in Saccharomyces cerevisiae. Mol Cell Biol 12:2616-23 (1992) PMID:1588959
* Gaisne M et al. A 'natural' mutation in Saccharomyces cerevisiae strains derived from S288c affects the complex regulatory gene HAP1 (CYP1). Curr Genet 36:195-200 (1999) doi:10.1007/s002940050490
